hsa-miR-378h
Homo sapiens, miRTarBase

Content: experimentally tested microRNA to target interactions; genes are those of the organism named

Weak evidence from HITS-CLIP, PMID 19536157 (5):
HIPK3, DCTPP1, PPARGC1B, WDR33, RCC2

Weak evidence from HITS-CLIP, PMID 23313552 (3):
P4HB, ACACA, LGSN

Weak evidence from HITS-CLIP, PMID 23824327 (3):
- MYRF (myelin regulatory factor)
- NDST1 (N-deacetylase and N-sulfotransferase 1)
- TGFB2 (transforming growth factor beta 2)

Weak evidence from HITS-CLIP, PMID 27418678 (2):
- CELF4 (CUGBP Elav-like family member 4)
- IGDCC3 (immunoglobulin superfamily DCC subclass member 3)

Weak evidence from HITS-CLIP, PMID 28735896 (1):
DPY19L3

Weak evidence from PAR-CLIP, PMID 20371350 (2):
WTAP, CACNG8

Weak evidence from PAR-CLIP, PMID 21572407 (2):
AKT1 RAP1B

Weak evidence from PAR-CLIP, PMID 22012620 (7):
ESYT2 HAUS3 ARGFX SPA17 CYP20A1 ARL8B PRKD2

Weak evidence from PAR-CLIP, PMID 22291592 (1):
KCNJ6

Weak evidence from PAR-CLIP, PMID 23446348 (2):
VPS37B TXNL1

Weak evidence from PAR-CLIP, PMID 23592263 (2):
ZNF609 REST

Weak evidence from PAR-CLIP, PMID 26701625 (2):
- YY1 (YY1 transcription factor)
- LMNB2 (lamin B2)

Weak evidence from PAR-CLIP, PMID 27292025 (2):
- CAB39 (calcium binding protein 39)
- RDH11 (retinol dehydrogenase 11)
